A drug group

Class:
* Antibacterial
* DG01710  beta-Lactam antibiotic
* DG01713  Penicillin skeleton group
* DG01480  Penicillin
* DG01780  Extended spectrum penicillin

Name of this drug group: Ticarcillin
KEGG drug group DG00527

Members:
* D08593  Ticarcillin (INN)
* D02241  Ticarcillin disodium (USP); Ticarcillin sodium (JAN)
* D06137  Ticarcillin cresyl sodium (USAN)
* D06138  Ticarcillin monosodium (USP)

Comment:
* ATC code: J01CA13
